Automatic matches of the figure's words to Homo sapiens gene names (unchecked): ATG5, ATG7, BECN1, GAS6, MERTK, CD36, LAMP1
Automatic matches of the figure's words to Mus musculus gene names (unchecked): Atg5, Atg7, Becn1, Gas6, Mertk, Cd36, Rab7, Lamp1

Caption: A) NRs directly promote expression of opsonins (e.g. Protein S, MFGE8, GAS6) and expression of specialized receptors (i.e. MERKT, CD36), that recgonize “eat me” signals selectively displayed on the surface of dying cells. Alternatively, NRs like GR or LXRs can indirectly promote efferocytosis by upregulating NRs directly involved in transcription of phagocytic receptors. Up-regulation of phagocytic receptor expression in-turn increases the rate and capacity of efferocytosis. B) NRs promote expression of proteins involved in the efferosome-lysosome or laposome-lysosome pathway (e.g. Rab7, Lamp1, Lamp2, ATG5, ATG7 or BECN1) to boost host defense during mycobacterial infection. NRs might exploit these same pathways to induced efferosome maturation, ensuring complete degradation of apoptotic cells following efferocytosis. Incomplete degradation of apoptotic cells results in accumulation and presentation of autoantigen leading to inflammation and, eventually autoimmune disease.
Paper: Nuclear Receptors, The Aryl Hydrocarbon Receptor, And Macrophage Function. Sara Lamorte, et al. Mol Aspects Med. ;78:100942-100942. PMC7987878, F1
Pathway figure: NRs promote tolerance increasing recognition and degradation of apoptotic cells
